Potential models for selecting transcripts for piRNA processing
To be or not to be a piRNA: genomic origin and processing of piRNAs. Adrien Le Thomas, et al. Genome Biol. 2014;15(1):204-204. PMC4053809, F2

Potential models for selecting transcripts for piRNA processing. (a) A unique chromatin state of piRNA-producing loci can guide channeling of RNA transcribed from these regions to the piRNA processing machinery. Bidirectional piRNA clusters are enriched in the HP1 homolog Rhino. Rhino colocalizes with UAP56, which binds long piRNA precursors and shuttles them from the nucleus to cytoplasmic nuage granules. These interactions could facilitate targeted export of cluster transcripts directly to the processing machinery. (b)Trans-generationally inherited piRNAs can guide selection of the transcripts processed to piRNA. Maternally transmitted piRNAs loaded into Aub and Ago3 complexes can initiate processing of complementary transcripts through the Ping-Pong cycle. Alternatively, inherited piRNAs bound to the nuclear Piwi protein could identify nascent transcripts and induce deposition of chromatin marks such as H3K9me3 that lead to processing of transcripts into piRNAs using the pathway shown in (a).
